Murein Recycling in Escherichia coli O157:H7 str. TW14359
Subsystem of iECSP_1301, a genome-scale metabolic model of Escherichia coli O157:H7 str. TW14359. It holds 38 reactions and 29 genes.

- D-Alanyl-D-alanine + H2O -> 2 D-Alanine in the cytosol. D-alanine-D-alanine dipeptidase (EC 3.4.13.22), encoded by ddpX. Rhea 20662, 20664; KEGG R07651; MetaNetX MNXR95675.
- H2O + Two disacharide linked murein units, tripeptide crosslinked tetrapeptide (A2pm->D-ala) (middle of chain) -> Two linked disacharide tetrapeptide and tripeptide murein units (uncrosslinked, middle of chain) in the periplasm. Murein D,D-endopeptidase (murein3px4p) (periplasm), encoded by dacB or mepA or pbpG. MetaNetX MNXR101435.
- Two linked disacharide tetrapeptide and tripeptide murein units (uncrosslinked, middle of chain) -> N-Acetyl-D-glucosamine(anhydrous)N-Acetylmuramyl-tripeptide + N-Acetyl-D-glucosamine(anhydrous)N-Acetylmuramyl-tetrapeptide in the periplasm. Murein lytic transglycosylase (murein4p3p) (periplasm), encoded by emtA or yfhD or mltC or slt or mltA or mltB. MetaNetX MNXR143246.
- N-Acetyl-D-glucosamine(anhydrous)N-Acetylmuramyl-tripeptide + H2O -> L-alanine-D-glutamate-meso-2,6-diaminoheptanedioate + N-Acetyl-D-glucosamine(anhydrous)N-Acetylmuramic acid in the periplasm. N-Acetyl-D-glucosamine(anhydrous)N-Acetylmuramyl-tripeptide amidase (periplasm), encoded by amiA or amiC or amiB. MetaNetX MNXR95543.
- L-alanine-D-glutamate-meso-2,6-diaminoheptanedioate [periplasm] + ATP [cytosol] + H2O [cytosol] -> L-alanine-D-glutamate-meso-2,6-diaminoheptanedioate [cytosol] + ADP [cytosol] + H+ [cytosol] + Phosphate [cytosol]. Tripeptide (LalaDgluMdap) transport via ABC system (periplasm), encoded by mppA and oppB and oppC and oppD and oppF. MetaNetX MNXR94970.
- L-alanine-D-glutamate-meso-2,6-diaminoheptanedioate + H2O -> Meso-2,6-Diaminoheptanedioate + L-alanine-D-glutamate in the cytosol. L-alanyl-gamma-D-glutamyl-meso-diaminopimelate hydrolase, encoded by mpaA. MetaNetX MNXR101002.
- L-alanine-D-glutamate <-> L-alanine-L-glutamate in the cytosol. L-alanyl-gamma-glutamate epimerase (EC 5.1.1.20), encoded by ycjG. Rhea 28394, 28395; KEGG R10938; MetaNetX MNXR95690.
- L-alanine-L-glutamate + H2O -> L-Alanine + L-Glutamate in the cytosol. L-alanyl-gamma-L-glutamate peptidase (EC 3.4.13.18), encoded by pepD. Rhea 29336, 29337; MetaNetX MNXR101011.
- L-alanine-D-glutamate-meso-2,6-diaminoheptanedioate + ATP + UDP-N-acetylmuramate -> ADP + H+ + Phosphate + UDP-N-acetylmuramoyl-L-alanyl-D-gamma-glutamyl-meso-2,6-diaminopimelate in the cytosol. UDP-N-acetylmuramate:L-alanyl-gamma-D-glutamyl-meso-diaminopimelate ligase, encoded by mpl. MetaNetX MNXR143440.
- N-Acetyl-D-glucosamine(anhydrous)N-Acetylmuramic acid [periplasm] + H+ [periplasm] -> N-Acetyl-D-glucosamine(anhydrous)N-Acetylmuramic acid [cytosol] + H+ [cytosol]. GlcNAc-anhMurNAc transport in via proton symport (periplasm), encoded by ampG. MetaNetX MNXR95555.
- N-Acetyl-D-glucosamine(anhydrous)N-Acetylmuramic acid + H2O -> N-Acetyl-D-glucosamine + 1,6-anhydrous-N-Acetylmuramate in the cytosol. N-Acetyl-D-glucosamine(anhydrous)N-Acetylmuramyl beta -1,4-N-acetylglucosaminidase, encoded by nagZ. MetaNetX MNXR95550.
- N-Acetyl-D-glucosamine + ATP -> N-Acetyl-D-glucosamine 6-phosphate + ADP + H+ in the cytosol. N-acetylglucosamine kinase (EC 2.7.1.59), encoded by ycfX. Rhea 17420, 17418; KEGG R01201; MetaNetX MNXR95249.
- 1,6-anhydrous-N-Acetylmuramate + ATP + H2O -> N-acetylmuramate 6-phosphate + ADP + H+ in the cytosol. 1,6-anhydrous-N-Acetylmuramate kinase, encoded by anmK. MetaNetX MNXR95840.
- N-Acetyl-D-glucosamine(anhydrous)N-Acetylmuramyl-tripeptide [periplasm] + H+ [periplasm] -> N-Acetyl-D-glucosamine(anhydrous)N-Acetylmuramyl-tripeptide [cytosol] + H+ [cytosol]. GlcNAc-anhMurNAc tripeptide transport in via proton symport (periplasm), encoded by ampG. MetaNetX MNXR95545.
- N-Acetyl-D-glucosamine(anhydrous)N-Acetylmuramyl-tripeptide + H2O -> L-alanine-D-glutamate-meso-2,6-diaminoheptanedioate + N-Acetyl-D-glucosamine(anhydrous)N-Acetylmuramic acid in the cytosol. N-Acetyl-D-glucosamine(anhydrous)N-Acetylmuramyl-tripeptide amidase, encoded by ampD. MetaNetX MNXR95543.
- N-Acetyl-D-glucosamine(anhydrous)N-Acetylmuramyl-tripeptide + H2O -> N-Acetyl-D-glucosamine + 1,6-anhydrous-N-Acetylmuramyl-tripeptide in the cytosol. N-Acetyl-D-glucosamine(anhydrous)N-Acetylmuramyl-tripeptide beta -1,4-N-acetylglucosaminidase, encoded by nagZ. MetaNetX MNXR95544.
- 1,6-anhydrous-N-Acetylmuramyl-tripeptide + H2O -> L-alanine-D-glutamate-meso-2,6-diaminoheptanedioate + 1,6-anhydrous-N-Acetylmuramate in the cytosol. Anhydrous-N-Acetylmuramyl-tripeptide amidase, encoded by ampD. MetaNetX MNXR95792.
- N-Acetyl-D-glucosamine(anhydrous)N-Acetylmuramyl-tetrapeptide + H2O -> L-alanine-D-glutamate-meso-2,6-diaminoheptanedioate-D-alanine + N-Acetyl-D-glucosamine(anhydrous)N-Acetylmuramic acid in the periplasm. N-Acetyl-D-glucosamine(anhydrous)N-Acetylmuramyl-tetrapeptide amidase (periplasm), encoded by amiA or amiC or amiB. MetaNetX MNXR95546.
- L-alanine-D-glutamate-meso-2,6-diaminoheptanedioate-D-alanine + H2O -> L-alanine-D-glutamate-meso-2,6-diaminoheptanedioate + D-Alanine in the periplasm. Tetrapeptide L,D-carboxypeptidase (periplasm), no gene assigned. MetaNetX MNXR95049.
- L-alanine-D-glutamate-meso-2,6-diaminoheptanedioate-D-alanine [periplasm] + ATP [cytosol] + H2O [cytosol] -> L-alanine-D-glutamate-meso-2,6-diaminoheptanedioate-D-alanine [cytosol] + ADP [cytosol] + H+ [cytosol] + Phosphate [cytosol]. Tetrapeptide (LalaDgluMdapDala) transport via ABC system (periplasm), encoded by oppA and oppB and oppC and oppD and oppF. MetaNetX MNXR95050.
- L-alanine-D-glutamate-meso-2,6-diaminoheptanedioate-D-alanine + H2O -> L-alanine-D-glutamate-meso-2,6-diaminoheptanedioate + D-Alanine in the cytosol. Tetrapeptide L,D-carboxypeptidase, encoded by ldcA. MetaNetX MNXR95049.
- L-alanine-D-glutamate-meso-2,6-diaminoheptanedioate-D-alanine + ATP + UDP-N-acetylmuramate -> ADP + H+ + Phosphate + UDP-N-acetylmuramoyl-L-alanyl-D-gamma-glutamyl-meso-2,6-diaminopimelate-D-alanine in the cytosol. UDP-N-acetylmuramate:L-alanyl-gamma-D-glutamyl-meso-diaminopimelate-D-alanine ligase, encoded by mpl. MetaNetX MNXR143441.
- H2O + UDP-N-acetylmuramoyl-L-alanyl-D-gamma-glutamyl-meso-2,6-diaminopimelate-D-alanine -> D-Alanine + UDP-N-acetylmuramoyl-L-alanyl-D-gamma-glutamyl-meso-2,6-diaminopimelate in the cytosol. UDP-N-acetylmuramoyl-L-alanyl-D-gamma-glutamyl-meso-2,6-diaminopimelate-D-alanine L,D-carboxypeptidase, encoded by ldcA. MetaNetX MNXR105116.
- N-Acetyl-D-glucosamine(anhydrous)N-Acetylmuramyl-tetrapeptide + H2O -> D-Alanine + N-Acetyl-D-glucosamine(anhydrous)N-Acetylmuramyl-tripeptide in the periplasm. N-Acetyl-D-glucosamine(anhydrous)N-Acetylmuramyl-tetrapeptide L,D-carboxypeptidase (periplasmic), no gene assigned. MetaNetX MNXR95547.
- N-Acetyl-D-glucosamine(anhydrous)N-Acetylmuramyl-tetrapeptide [periplasm] + H+ [periplasm] -> N-Acetyl-D-glucosamine(anhydrous)N-Acetylmuramyl-tetrapeptide [cytosol] + H+ [cytosol]. GlcNAc-anhMurNAc tetrapeptide transport in via proton symport (periplasm), encoded by ampG. MetaNetX MNXR95549.
- N-Acetyl-D-glucosamine(anhydrous)N-Acetylmuramyl-tetrapeptide + H2O -> L-alanine-D-glutamate-meso-2,6-diaminoheptanedioate-D-alanine + N-Acetyl-D-glucosamine(anhydrous)N-Acetylmuramic acid in the cytosol. N-Acetyl-D-glucosamine(anhydrous)N-Acetylmuramyl-tetrapeptide amidase, encoded by ampD. MetaNetX MNXR95546.
- N-Acetyl-D-glucosamine(anhydrous)N-Acetylmuramyl-tetrapeptide + H2O -> D-Alanine + N-Acetyl-D-glucosamine(anhydrous)N-Acetylmuramyl-tripeptide in the cytosol. N-Acetyl-D-glucosamine(anhydrous)N-Acetylmuramyl-tetrapeptide L,D-carboxypeptidase, encoded by ldcA. MetaNetX MNXR95547.
- N-Acetyl-D-glucosamine(anhydrous)N-Acetylmuramyl-tetrapeptide + H2O -> N-Acetyl-D-glucosamine + 1,6-anhydrous-N-Acetylmuramyl-tetrapeptide in the cytosol. N-Acetyl-D-glucosamine(anhydrous)N-Acetylmuramyl-tetrapeptide beta -1,4-N-acetylglucosaminidase, encoded by nagZ. MetaNetX MNXR95548.
- 1,6-anhydrous-N-Acetylmuramyl-tetrapeptide + H2O -> L-alanine-D-glutamate-meso-2,6-diaminoheptanedioate-D-alanine + 1,6-anhydrous-N-Acetylmuramate in the cytosol. Anhydrous-N-Acetylmuramyl-tetrapeptide amidase, encoded by ampD. MetaNetX MNXR95793.
- 1,6-anhydrous-N-Acetylmuramyl-tetrapeptide + H2O -> D-Alanine + 1,6-anhydrous-N-Acetylmuramyl-tripeptide in the cytosol. Anhydrous-N-Acetylmuramyl-tetrapeptide L,D-carboxypeptidase, encoded by ldcA. MetaNetX MNXR95794.
- H2O + Two disacharide linked murein units, pentapeptide crosslinked tetrapeptide (A2pm->D-ala) (middle of chain) -> Two linked disacharide pentapeptide and tetrapeptide murein units (uncrosslinked, middle of chain) in the periplasm. Murein D,D-endopeptidase (murein5px4p) (periplasm), encoded by dacB or mepA or pbpG. MetaNetX MNXR101436.
- H2O + Three disacharide linked murein units (tetrapeptide crosslinked tetrapeptide (A2pm->D-ala) & tetrapeptide corsslinked tetrapeptide (A2pm->D-ala)) (middle of chain) -> Three disacharide linked murein units (tetrapeptide crosslinked tetrapeptide (A2pm->D-ala), one uncrosslinked tetrapaptide) (middle of chain) in the periplasm. Murein D,D-endopeptidase (murein4px4px4p) (periplasm), encoded by dacB or mepA or pbpG. MetaNetX MNXR143211.
- Three disacharide linked murein units (tetrapeptide crosslinked tetrapeptide (A2pm->D-ala), one uncrosslinked tetrapaptide) (middle of chain) -> N-Acetyl-D-glucosamine(anhydrous)N-Acetylmuramyl-tetrapeptide + Two disacharide linked murein units, tetrapeptide corsslinked tetrapeptide (A2pm->D-ala) (middle of chain) in the periplasm. Murein lytic transglycosylase (murein4px4p4p) (periplasm), encoded by mltB or emtA or mltC or yfhD or slt or mltA. MetaNetX MNXR143248.
- H2O + Two disacharide linked murein units, tetrapeptide corsslinked tetrapeptide (A2pm->D-ala) (middle of chain) -> Two linked disacharide tetrapeptide murein units (uncrosslinked, middle of chain) in the periplasm. Murein D,D-endopeptidase (murein4px4p) (periplasm), encoded by dacB or mepA or pbpG. MetaNetX MNXR143210.
- Two linked disacharide tetrapeptide murein units (uncrosslinked, middle of chain) -> 2 N-Acetyl-D-glucosamine(anhydrous)N-Acetylmuramyl-tetrapeptide in the periplasm. Murein lytic transglycosylase (murein4p4p) (periplasm), encoded by yfhD or mltC or slt or mltA or mltB or emtA. MetaNetX MNXR143245.
- H2O + Two disacharide linked murein units, tripeptide crosslinked tripeptide (A2pm->A2pm) (middle of chain) -> Two linked disacharide tripeptide murein units (uncrosslinked, middle of chain) in the periplasm. Murein L,D-endopeptidase (murein3px3p) (periplasm), no gene assigned. MetaNetX MNXR143242.
- Two linked disacharide tripeptide murein units (uncrosslinked, middle of chain) -> 2 N-Acetyl-D-glucosamine(anhydrous)N-Acetylmuramyl-tripeptide in the periplasm. Murein lytic transglycosylase (murein3p3p) (periplasm), encoded by emtA or mltC or yfhD or slt or mltA or mltB. MetaNetX MNXR143247.
- H2O + Two disacharide linked murein units, pentapeptide corsslinked tripeptide (A2pm->A2pm) (middle of chain) -> Two linked disacharide pentapeptide and tripeptide murein units (uncrosslinked, middle of chain) in the periplasm. Murein L,D-endopeptidase (murein5px3p) (periplasm), no gene assigned. MetaNetX MNXR143243.